Organism: Homo sapiens
Source: CollecTRI2
Regulator class: DNA-binding transcription factor
Content: signed links from curated resources and from text mining of abstracts (ExTRI2); counts in brackets are statements of an increase or a decrease

Targets with no sign in the literature, given a positive sign by the database's default rules (1):
- JUN (Jun proto-oncogene, AP-1 transcription factor subunit): ExTRI2; PMID 15351489

Regulator: ZNF717 (zinc finger protein 717)
